A drug

[Properties]
Type: Monoclonal antibody

[Efficacy]
Immunosuppressant, TNF inhibitor

[Targets]
TNF (TNFA, TNFSF2)

[Pathways of the targets]
MAPK signaling pathway (hsa04010)
Cytokine-cytokine receptor interaction (hsa04060)
Apoptosis (hsa04210)
TGF-beta signaling pathway (hsa04350)

[Interactions]
Drug interaction

[Class]
Anti-inflammatory
DG01985  Disease modifying anti-rheumatic drug (DMARD)
DG01936  TNF inhibitor

Name of this drug: Nerelimomab (USAN/INN)
KEGG drug D05146

[Classification]
Drug groups > Anti-inflammatory > DG01985  Disease modifying anti-rheumatic drug (DMARD) > DG01936  TNF inhibitor
Target-based classification of drugs > Cytokines and receptors > Cytokines > Tumor necrosis factors > TNF (TNFA, TNFSF2)

[Cross-references]
CAS: 162774-06-3
PubChem: 47206870
